Organism: Homo sapiens
Category: Metabolic

## Summary
Metabolites of Template4MB6 are predicted with biotransformer.

## Proteins
Cytochrome P450 3A4 (CYP3A4, P08684)

## Compounds and other labels in the diagram
Liver; Midodrine; Pentazocine; Sildenafil; Trospium

## References
PMID 35536252

Pathway: Template4MB6 Predicted Metabolism Pathway (PW176471)